LZTS2 (leucine zipper tumor suppressor 2)
Homo sapiens, PhosphoSitePlus regulatory sites

Protein type: Nuclear export
UniProt: Q9BRK4

Modified sites with a known effect (4):
- S220 phosphorylation: PSGTLSDsGRNSLSS | function: protein degradation; molecular association, regulation; ubiquitination; phosphorylation | process: carcinogenesis, induced; cell motility, induced; cell growth, induced; signaling pathway regulation | protein binding: BTRC (induced) | note: induces phosphorylation of downstream targets thus inducing the PI3K/AKT signaling pathway | PMID 33420362
- S224 phosphorylation: LSDSGRNsLSSLPTY | function: protein degradation; molecular association, regulation; ubiquitination; phosphorylation | process: carcinogenesis, induced; cell motility, induced; cell growth, induced; signaling pathway regulation | protein binding: BTRC (induced) | note: induces phosphorylation of downstream targets thus inducing the PI3K/AKT signaling pathway | PMID 33420362
- S273 phosphorylation: TGPSHSDsGRSSSSK | function: protein degradation; molecular association, regulation; ubiquitination; phosphorylation | process: carcinogenesis, induced; cell motility, induced; cell growth, induced; signaling pathway regulation | protein binding: BTRC (induced) | note: induces phosphorylation of downstream targets thus inducing the PI3K/AKT signaling pathway | PMID 33420362
- S277 phosphorylation: HSDSGRSsSSKSTGS | function: protein degradation; molecular association, regulation; ubiquitination; phosphorylation | process: carcinogenesis, induced; cell motility, induced; cell growth, induced; signaling pathway regulation | protein binding: BTRC (induced) | note: induces phosphorylation of downstream targets thus inducing the PI3K/AKT signaling pathway | PMID 33420362
